ZNF579: pathway-derived functional interactions
Reactome functional interaction network. Organism: Homo sapiens.

- ZNF579 is acted on by [expression control] NR3C1.